Schematic model: The interferon and interleukin 27-dependent JAK-STAT signaling pathway
Interleukin 27, like interferons, activates JAK-STAT signaling and promotes pro-inflammatory and antiviral states that interfere with dengue and chikungunya viruses replication in human macrophages. Juan Felipe Valdés-López, et al. Front Immunol. 2024;15(NA). PMC11076713, F8

Schematic model: The interferon and interleukin 27-dependent JAK-STAT signaling pathway. Based on our results, we suggest that MDMs stimulated with type I, II, and III IFNs, or IL-27 (IFN-π)? activate different components of the JAK-STAT signaling pathway. Specifically, STAT1, the primary transcription factor involved in IFN-dependent signal transduction, forms a STAT1/STAT1 homodimer (for IFN-II and IL-27) or complex with STAT2 and IRF9 (for IFN-I and IFN-III). These complexes translocate into the nucleus and induce the coordinated expression of a robust ISG-dependent pro-inflammatory and antiviral programs that “interferes” with viral replication

Possible Homo sapiens genes, matched automatically to the figure's text: IL27, IFNAR1, TYK2, IRF9, IFNAR2, JAK1, JAK2, STAT1, STAT2, STAT3, ISG15, IDO1, ISG20, TLR8, IFI16, TLR7, TLR4, CGAS, TLR3, TLR2, AIM2, ZBP1, IFIT1, IL15, IL6, IL32, IL7, CCL7, CCL5, CCL8, CCL2, AXL, CD38, SIGLEC1, SLAMF7, CD80, CD86, CD40, CD74, B2M, HLA-B, HLA-A, CIITA, SOCS3, JAK3
